Compound: Decoside
KEGG compound C08860
Also called: Decogenin 3-O-alpha-L-oleandroside

[Properties]
* Formula: C30H42O9
* Exact mass: 546.2829
* Mol weight: 546.65

[Classification]
* Phytochemical compounds > Terpenoids > Steroids > Cardanolide
* Glycosides > O-glycosides > Saponins > Steroid

[Cross-references]
* CAS: 111508-63-5
* PubChem: 11053
* ChEBI: 4351
* KNApSAcK: C00003614
* J-GLOBAL: J2.767.229I
